Left side:
- biotin [biotinate] (outside): CHEBI:57586; formula C10H15N2O3S, charge -1; SMILES O=C([O-])CCCC[C@@H]1SC[C@@H]2NC(=O)N[C@@H]21
- 2 x Na(+) [sodium(1+)] (outside): CHEBI:29101; formula Na, charge 1; SMILES [Na+]
Right side:
- biotin [biotinate] (inside): CHEBI:57586; formula C10H15N2O3S, charge -1; SMILES O=C([O-])CCCC[C@@H]1SC[C@@H]2NC(=O)N[C@@H]21
- 2 x Na(+) [sodium(1+)] (inside): CHEBI:29101; formula Na, charge 1; SMILES [Na+]
Reaction SMILES (left to right): [H][C@]12CS[C@@H](CCCCC(=O)[O-])[C@@]1([H])NC(=O)N2.[Na+].[Na+]>>[H][C@]12CS[C@@H](CCCCC(=O)[O-])[C@@]1([H])NC(=O)N2.[Na+].[Na+]
Status: approved, transport across a membrane, chemically balanced.

Enzymes curated in Swiss-Prot (4 proteins, 4 organisms):
- Homo sapiens (Human): SLC5A6, Sodium-dependent multivitamin transporter (Q9Y289; experimental; PMID:10329687, PMID:15561972, PMID:19211916, PMID:20980265, PMID:21570947, PMID:22015582, PMID:25809983, PMID:27904971, PMID:28052864, PMID:31754459)
- Mus musculus (Mouse): Slc5a6, Sodium-dependent multivitamin transporter (Q5U4D8; experimental; PMID:23104561)
- Rattus norvegicus (Rat): Slc5a6, Sodium-dependent multivitamin transporter (O70247; experimental; PMID:9516450)
- Oryctolagus cuniculus (Rabbit): SLC5A6, Sodium-dependent multivitamin transporter (Q9XT77; by similarity)

Literature: PMID:10334869, PMID:25809983, PMID:10329687

These participants make up RHEA:73375: biotin(out) + 2 Na(+)(out) = biotin(in) + 2 Na(+)(in)
Cross-references: Reactome R-HSA-199219.3
